Organism: Homo sapiens
Source: HGNC, mainclass

Members (7):
1. GAA, GANAB, GANC, MGAM, MGAM2, MYORG, SI

Category: Glycoside hydrolase family 31